Organism: Sorangium cellulosum (strain So ce56) (Polyangium cellulosum (strain So ce56))

Member: tRNA-cytidine(32) 2-sulfurtransferase, gene ttcA (sce2581), UniProt A9G6U6, EC 2.8.1.-
  cytidine(32) in tRNA + S-sulfanyl-L-cysteinyl-[cysteine desulfurase] + AH2 + ATP => 2-thiocytidine(32) in tRNA + L-cysteinyl-[cysteine desulfurase] + A + AMP + diphosphate + H(+) [RHEA:57048]
  Cofactors: Mg(2+), [4Fe-4S] cluster
  Location: Cytoplasm
  Function: Catalyzes the ATP-dependent 2-thiolation of cytidine in position 32 of tRNA, to form 2-thiocytidine (s(2)C32). The sulfur atoms are provided by the cysteine/cysteine desulfurase (IscS) system.
  Evidence for the pathway: by sequence model

Pathway: tRNA modification in Sorangium cellulosum (strain So ce56) (Polyangium cellulosum (strain So ce56)).
